Reaction: GDP + a neolactoside VI(2)-alpha-Fuc,IV(6)-beta-[Fuc-alpha-(1->2)-Gal-beta-(1->4)-GlcNAc]-nLc6Cer(d18:1(4E)) = GDP-L-fucose + (Gal)4 (Glc)1 (GlcNAc)3 (LFuc)1 (Cer)1
Not balanced or not checked.

The same reaction in each source database:
- BiGG: GDP C10H12N5O11P2 + H+ + (Gal)4 (Glc)1 (GlcNAc)3 (LFuc)2 (Cer)1 = GDP-L-fucose + (Gal)4 (Glc)1 (GlcNAc)3 (LFuc)1 (Cer)1

Names: Alpha-(1,3)-fucosyltransferase

Source identifiers: BiGG FUT910g_cho
MetaNetX MNXR99744
